RPS29P14 (Homo sapiens): relations recorded in Comparative Toxicogenomics Database

RPS29P14 is affected by chloropicrin [PMID 26352163, 28476498].